pathway: Primary bile acid biosynthesis

ModelSEED model template for Gram-positive bacteria, version 7. Each reaction is followed by the functional roles that bring it into a model.

NADPH + O2 + H+ + Cholesterol => H2O + NADP + 7alpha-Hydroxycholesterol (rxn01067; conditional)
NAD + 7alpha-Hydroxycholesterol <=> NADH + H+ + 7alpha-Hydroxycholest-4-en-3-one (rxn02972; conditional)
NADPH + O2 + H+ + 7alpha-Hydroxycholest-4-en-3-one => H2O + NADP + 7alpha,12alpha-Dihydroxycholest-4-en-3-one (rxn03297; conditional)
NADP + 7alpha,12alpha-Dihydroxy-5beta-cholestan-3-one <=> NADPH + H+ + 7alpha,12alpha-Dihydroxycholest-4-en-3-one (rxn03294; conditional)
H2O + Glycochenodeoxycholate <=> Glycine + Chenodiol (rxn02795; conditional)
ATP + CoA + Chenodiol => PPi + AMP + Chenodeoxycholoyl-CoA (rxn02794; conditional)
Propionyl-CoA + Chenodeoxycholoyl-CoA => CoA + 3alpha,7alpha-Dihydroxy-5beta-24-oxocholestanoyl-CoA (rxn14138; conditional)
NAD + 3alpha,7alpha,24-Trihydroxy-5beta-cholestanoyl-CoA <=> NADH + H+ + 3alpha,7alpha-Dihydroxy-5beta-24-oxocholestanoyl-CoA (rxn03287; conditional)
H2O + Taurochenodeoxycholate <=> Taurine + Chenodiol (rxn02796; conditional)
Taurine + Choloyl-CoA => CoA + 2 H+ + Taurocholate (rxn02640; conditional)
H2O + Taurocholate <=> Taurine + Cholate (rxn02015; conditional)
ATP + CoA + Cholate => PPi + AMP + Choloyl-CoA (rxn02014; conditional)
Glycine + Choloyl-CoA => CoA + 2 H+ + Glycocholate (rxn02638; conditional)
H2O + Glycocholate <=> Glycine + Cholate (rxn04068; conditional)
NADPH + O2 + H+ + 5beta-Cholestane-3alpha,7alpha-diol => H2O + NADP + 5beta-Cholestane-3alpha,7alpha,26-triol (rxn03283; conditional)
NADPH + O2 + H+ + 3alpha,7alpha,12alpha-Trihydroxycoprostane => H2O + NADP + 5beta-Cholestane-3alpha,7alpha,12alpha,26-tetrol (rxn03284; conditional)
H2O + 3alpha,7alpha-Dihydroxy-5beta-cholest-24-enoyl-CoA <=> 3alpha,7alpha,24-Trihydroxy-5beta-cholestanoyl-CoA (rxn03286; conditional)
NAD + 3alpha,7alpha,12alpha,24-Tetrahydroxy-5beta-cholestanoyl-CoA <=> NADH + H+ + 3alpha,7alpha,12alpha-Trihydroxy-5beta-24-oxocholestanoyl-CoA (rxn03289; conditional)
Propionyl-CoA + Choloyl-CoA => CoA + 3alpha,7alpha,12alpha-Trihydroxy-5beta-24-oxocholestanoyl-CoA (rxn02639; conditional)
3alpha,7alpha,12alpha,24-Tetrahydroxy-5beta-cholestanoyl-CoA <=> H2O + 3alpha,7alpha,12alpha-Trihydroxy-5beta-cholest-24-enoyl-CoA (rxn03290; conditional)
NAD + 5beta-Cholestane-3alpha,7alpha-diol <=> NADH + H+ + 7alpha-Hydroxy-5beta-cholestan-3-one (rxn03292; conditional)
NADP + 7alpha-Hydroxy-5beta-cholestan-3-one <=> NADPH + H+ + 7alpha-Hydroxycholest-4-en-3-one (rxn03291; conditional)
NADP + 5beta-Cholestane-3alpha,7alpha-diol <=> NADPH + H+ + 7alpha-Hydroxy-5beta-cholestan-3-one (rxn03293; conditional)
NAD + 3alpha,7alpha,12alpha-Trihydroxycoprostane <=> NADH + H+ + 7alpha,12alpha-Dihydroxy-5beta-cholestan-3-one (rxn03295; conditional)
NADP + 3alpha,7alpha,12alpha-Trihydroxycoprostane <=> NADPH + H+ + 7alpha,12alpha-Dihydroxy-5beta-cholestan-3-one (rxn03296; conditional)
NADPH + O2 + H+ + Cholesterol => H2O + NADP + Cerebrosterol (rxn04986; conditional)
NADPH + O2 + H+ + Cerebrosterol => H2O + NADP + (24S)-Cholest-5-ene-3beta,7alpha,24-triol (rxn04987; conditional)
NAD + (24S)-Cholest-5-ene-3beta,7alpha,24-triol <=> NADH + H+ + 7alpha,24-Dihydroxy-4-cholesten-3-one (rxn14319; conditional)
NADPH + O2 + H+ + 25-Hydroxycholesterol => H2O + NADP + 7alpha,25-Dihydroxycholesterol (rxn04988; conditional)
NAD + 7alpha,25-Dihydroxycholesterol <=> NADH + H+ + 7alpha,25-Dihydroxy-4-cholesten-3-one (rxn13980; conditional)
NADPH + O2 + H+ + Cholesterol => H2O + NADP + 26-Hydroxycholesterol (rxn14072; conditional)
NADPH + O2 + H+ + 26-Hydroxycholesterol => H2O + NADP + 7alpha,27-Dihydroxycholesterol (rxn03499; conditional)
NAD + 7alpha,27-Dihydroxycholesterol <=> NADH + H+ + 7alpha,26-Dihydroxy-4-cholesten-3-one (rxn14174; conditional)
2 NADPH + 2 O2 + 2 H+ + 7alpha,26-Dihydroxy-4-cholesten-3-one => 3 H2O + 2 NADP + 7alpha-Hydroxy-3-oxo-4-cholestenoate (rxn14236; conditional)
NAD + 3beta,7alpha-Dihydroxy-5-cholestenoate <=> NADH + H+ + 7alpha-Hydroxy-3-oxo-4-cholestenoate (rxn14049; conditional)
(25R)-3alpha,7alpha-Dihydroxy-5beta-cholestanoyl-CoA <=> (25S)-3alpha,7alpha-Dihydroxy-5beta-cholestanoyl-CoA (rxn14274; conditional)
H2O + Choloyl-CoA => CoA + 2 H+ + Cholate (rxn05049; conditional)
NADPH + O2 + H+ + 3beta-Hydroxy-5-cholestenoate => H2O + NADP + 3beta,7alpha-Dihydroxy-5-cholestenoate (rxn14303; conditional)
2 NADPH + 2 O2 + 2 H+ + 26-Hydroxycholesterol => 3 H2O + 2 NADP + 3beta-Hydroxy-5-cholestenoate (rxn14371; conditional)